Hypothetical pathway of RNA duplex unwinding by human DDX3X
Unraveling the mechanism of RNA duplex unwinding by DEAD-box helicase DDX3X: Insights into Cooperativity and roles of protomers. Sudhaker Dharavath, et al. Biochem Biophys Res Commun. 2025 Sep 01;777(NA). PMC12326527, F6

Human DEAD-box helicase DDX3X, either N-D1D2-C (the full length) or D1D2-C (the N-truncated form), unwinds RNA duplexes in a cooperative manner with the involvement of three protomers (two unwinding protomers that hydrolyze ATP molecules and one loading protomer that does not hydrolyze ATP). The hypothetical pathway consists of four states and the interaction between the protomers features two types of dimers. As indicated in the pre-unwound state, the two unwinding protomers forms a D1:D1 dimer, whereas the loading protomer and nearby unwinding protomer form a C:C dimer. The protein is illustrated as a semicircular model shown in sky blue, RNA is illustrated as a tube-and-stick model, and MgATP, ADP, and Pi are shown as spheres in green, black, and orange, respectively
